Mir532 (MGI:MGI:3629950)
Organism: Mus musculus
Type: Gene Ontology causal activity model

Annotated activities:
- Mir532 acts causally upstream of or within sensory perception of sound [PMID 23646144]
- Mir532 acts causally upstream of or within cellular response to glucose stimulus [PMID 20417623]
- Mir532 acts causally upstream of or within cellular response to leukemia inhibitory factor [PMID 20439489]
Other statements:
- Mir532 (part of RISC complex) [PMID 23185045]